Organism: Homo sapiens
Source: HGNC, mainclass

Members (33):
ATG10, ATG101, ATG12, ATG13, ATG14, ATG16L1, ATG16L2, ATG2A, ATG2B, ATG3, ATG4A, ATG4B, ATG4C, ATG4D, ATG5, ATG7, ATG9A, ATG9B, BECN1, GABARAP, GABARAPL1, GABARAPL2, MAP1LC3A, MAP1LC3B, MAP1LC3B2, MAP1LC3C, RB1CC1, SNX30, SNX4, ULK1, ULK2, WIPI1, WIPI2

Category: Autophagy related